MNXR189177: 5beta-cholestane-3alpha,7alpha,12alpha-triol,NADPH:oxygen oxidoreductase (26-hydroxylating)

Reaction: (25R)-5beta-cholestane-3alpha,7alpha,12alpha,26-tetrol + 2 an oxidized adrenodoxin + H2O = 2 H(+) + 5beta-cholestane-3alpha,7alpha,12alpha-triol + O2 + 2 a reduced  adrenodoxin
Mass and charge balanced.
Compounds:
- (25R)-5beta-cholestane-3alpha,7alpha,12alpha,26-tetrol (MNXM1104088; chebi:48939), C27H48O4, charge 0, SMILES C[C@@H](CO)CCC[C@@H](C)[C@H]1CC[C@H]2[C@@H]3[C@H](O)C[C@@H]4C[C@H](O)CC[C@]4(C)[C@H]3C[C@H](O)[C@]12C
- an oxidized adrenodoxin (MNXM1195; metacycM:Oxidized-adrenal-ferredoxins), Fe2S2*8, charge 2, SMILES [*][*][Fe+3]1([*][*])[S-2][Fe+3]([*][*])([*][*])[S-2]1
- H2O (WATER; mnx:WATER), H2O, charge 0, SMILES [H]O[H]
- H(+) (MNXM1; mnx:PROTON), H, charge 1, SMILES [H+]
- 5beta-cholestane-3alpha,7alpha,12alpha-triol (MNXM730486; chebi:16496), C27H48O3, charge 0, SMILES CC(C)CCC[C@@H](C)[C@H]1CC[C@H]2[C@@H]3[C@H](O)C[C@@H]4C[C@H](O)CC[C@]4(C)[C@H]3C[C@H](O)[C@]12C
- O2 (MNXM735438; chebi:15379), O2, charge 0, SMILES O=O
- a reduced  adrenodoxin (MNXM804; metacycM:Reduced-adrenal-ferredoxins), Fe2S2*8, charge 1, SMILES [*][*][Fe+2]1([*][*])[S-2][Fe+3]([*][*])([*][*])[S-2]1
EC numbers: 1.14.15.15 (cholestanetriol 26-monooxygenase)

The same reaction in each source database:
- KEGG R04807: 3alpha,7alpha,12alpha-Trihydroxy-5beta-cholestane + Oxygen + 2 H+ + 2 Reduced adrenal ferredoxin <=> 3alpha,7alpha,12alpha,26-Tetrahydroxy-5beta-cholestane + H2O + 2 Oxidized adrenal ferredoxin
- MetaCyc CHOLESTANETRIOL-26-MONOOXYGENASE-RXN (5beta-cholestane-3alpha,7alpha,12alpha-triol,NADPH:oxygen oxidoreductase (26-hydroxylating)): 5beta-cholestane-3alpha,7alpha,12alpha-triol + 2 a reduced  adrenodoxin + 2 H+ + dioxygen => (25R)-5beta-cholestane-3alpha,7alpha,12alpha,26-tetraol + 2 an oxidized adrenodoxin + H2O
- ModelSEED rxn41767 (5beta-cholestane-3alpha,7alpha,12alpha-triol,NADPH:oxygen oxidoreductase (26-hydroxylating)): O2 + 2 H+ + 3alpha,7alpha,12alpha-Trihydroxycoprostane + 2 Reduced-adrenal-ferredoxins = H2O + 5beta-Cholestane-3alpha,7alpha,12alpha,26-tetrol + 2 Oxidized-adrenal-ferredoxins
